Olfr56 (MGI:MGI:1333785)
GO-CAM causal activity model. Organism: Mus musculus.

Annotated activities:
- Or2v1 acts causally upstream of or within G protein-coupled receptor signaling pathway [PMID 14611657]
- Or2v1 acts causally upstream of or within sensory perception of smell [PMID 14611657]
- Or2v1 has olfactory receptor activity [PMID 14611657]
Other statements:
- Or2v1 (located in membrane) [PMID 14611657]